rbm47 (ZFIN:ZDB-GENE-030131-9612)
Organism: Danio rerio
Type: Gene Ontology causal activity model

Annotated activities:
- rbm47 acts causally upstream of or within head development [mutant phenotype: PMID 24038582]
- rbm47 acts causally upstream of or within regulation of anterior head development [genetic interaction: PMID 24038582]